One subsystem of Published model iPP668, a genome-scale metabolic model of an organism that the file does not name: 1 reaction.
The model file names no subsystems; reactions are grouped by the subsystem or pathway that their identifiers have in BiGG, VMH, KEGG or MetaCyc, so a group may be only a fragment of its pathway.

reaction | equation | compartment | EC | gene rule | PMID
CTP synthase  NH3 | atp + nh4 + utp → adp + ctp + 2 h + pi | cytoplasm | 6.3.4.2 | - | -

Subsystem: Nucleotide Metabolism